Pathway figure: GSH biosynthetic route and GSH cycle
Paper: Antioxidant responses and cellular adjustments to oxidative stress. Cristina Espinosa-Diez, et al. Redox Biol. 2015 Dec;6:183-197. PMC4534574, Fig. 1

Caption: GSH biosynthetic route and GSH cycle. GSH biosynthesis occurs in two different and ATP-dependen steps. The first and limiting step is carried out by GCL, formed by two subunits GCLc and GCLm. In this step l-Glu and l-Cys react to form γ-glutamyl-cisteine. GS is responsible of the second step, that joins l-Gly forming γ-glutamyl-cisteinyl-glicine (GSH). As well as aerobic respiration or other ROS sources increase H2O2, that should be metabolized, in this case GPx generating GSSG. This GSSG could be reduced to GSH again with the help of GR GR, creating a redox cycle, using as reducing agent NAPDH, from Penthoses Phosphate Pathway (PPP).
